Roflumilast
organism not stated, Comparative Toxicogenomics Database, MeSH C424423

Roflumilast binds to protein:
- PDE4D (PMID 23871879)
